TCEAL1 (Homo sapiens): relations recorded in Comparative Toxicogenomics Database
Gene-to-gene relations here were derived automatically, often by joining two papers through a shared chemical. They need not mean that one gene acts on the other.

TCEAL1 has its expression controlled by PIK3CA [PMID 20453058].
TCEAL1 is affected by Lactic Acid [PMID 30851411]; N(alpha)-methyl-L-tryptophan [PMID 31054353]; acrolein [PMID 32699268]; afimoxifene [PMID 21233418]; alpha-pinene [PMID 32699268]; aristolochic acid A [PMID 33212167]; azathioprine [PMID 22623647]; benzo[a]pyrene [PMID 27901495]; bortezomib [PMID 17895889]; calcitriol [PMID 16002434]; cisplatin [PMID 27594783]; cyclosporin A [PMID 25562108]; doxorubicin [PMID 29803840]; estrogen [PMID 21233418]; fonofos [PMID 22847954]; geraniol [PMID 27683099]; ozone [PMID 32699268]; paracetamol [PMID 29067470, 33387578]; parathion [PMID 22847954]; potassium chromate [PMID 22714537]; potassium dichromate [PMID 23718831]; terbufos [PMID 22847954]; valproic acid [PMID 23179753, 29154799]; volatile organic compound [PMID 32699268].